Automatic matches of the figure's words to Homo sapiens gene names (unchecked): CXCL1, CCL2, CCL5

Caption: The biological function of senescence‐associated secretory phenotype (SASP) factors in physiological and pathological conditions. SASP factors play important roles in common physiological conditions, as shown by the red arrows, such as wound healing (PDGF‐AA, platelet‐derived growth factor‐AA), embryonic development (TGF‐β, transforming growth factor‐β; Wnt) and immune recruitment (CXCL1, CCL2 and CCL5). However, SASP factors also induce tumor progression and migration (MMP; IL‐1β, interleukin‐1β; VEGF, vascular endothelial growth factor) and suppression of anti–tumor immunity (PGE2, prostaglandin E2) under pathological conditions, as shown by the blue arrows. Moreover, SASP factors induce and maintain senescence cell cycle arrest through paracrine and autocrine factors
Paper: Cellular senescence and senescence‐associated secretory phenotype via the cGAS‐STING signaling pathway in cancer. Tze Mun Loo, et al. Cancer Sci. 2020 Feb;111(2):304-311. PMC7004529, F2
Pathway figure: Biological function of senescence‐associated secretory phenotype (SASP) factors in physiological and pathological conditions
